Nitrate reduction (denitrification) in Alcaligenes faecalis

Class: Nitrogen metabolism

Sub-pathway: dinitrogen from nitrate
Step 2 of 4: Copper-containing nitrite reductase, gene nirK, UniProt P38501, EC 1.7.2.1
  nitric oxide + Fe(III)-[cytochrome c] + H2O = Fe(II)-[cytochrome c] + nitrite + 2 H(+) [RHEA:15233]
  Cofactors: Cu(2+), Cu(+), FAD
  Location: Periplasm
